Cell to cell communication mediate GB progression in Drosophila
Cell-to-cell communication mediates glioblastoma progression in Drosophila. Marta Portela, et al. Biol Open. 2020 Sep 15;9(9):bio053405. PMC7541342, F7

Cell to cell communication mediate GB progression in Drosophila. Glioma cells produce a network of TMs that grow to reach the surrounding tissue that includes neurons. Grnd is increased in the GB TMs and Egr is produced in the surrounding tissue. Egr activates the JNK signalling pathway through Grnd in GB. As a consequence, MMPs are upregulated in GB and facilitate further TM infiltration in the brain that is necessary for synapse loss in the surrounding neurons and GB cell number increase. This results in tumour progression and lethality.

Possible Drosophila melanogaster genes, matched automatically to the figure's text: grnd, egr, gb
